Reaction: C20821 + Pantetheine <=> OA-6129 A
KEGG reaction R10749

[Equation]
C20821 + Pantetheine <=> OA-6129 A

[Compounds]
- Pantetheine (C00831, C11H22N2O4S)
- OA-6129 A (C20813, C20H31N3O7S)
- C20821 (C20821, C8H9NO3)

[Pathways]
- Carbapenem biosynthesis (map00332)
- Biosynthesis of secondary metabolites (map01110)

[Comment]
- unclear reaction
- incomplete reaction
